Organism: Mus musculus
Source: CORUM 5.0

Subunits:
1. Hax1
2. Ucp3

Complex: Ucp3-Hax-1 complex